Calumenin (gene CALU, UniProt Q3T0K1, BMDBP02819)

Organism: Bos taurus
Type: enzyme
General function: Involved in calcium ion binding
Specific function: Involved in regulation of vitamin K-dependent carboxylation of multiple N-terminal glutamate residues. Seems to inhibit gamma-carboxylase GGCX. Binds 7 calcium ions with a low affinity (By similarity).

Associated metabolites:
Calcium